Pathway: hydrogen sulfide biosynthesis
Organism: Burkholderia cepacia (Pseudomonas cepacia)

Class: Sulfur metabolism

Sub-pathway: sulfite from sulfate
Member: Adenosine 5'-phosphosulfate reductase, gene cysH, UniProt Q9RFS6, EC 1.8.4.10
  [thioredoxin]-disulfide + sulfite + AMP + 2 H(+) = adenosine 5'-phosphosulfate + [thioredoxin]-dithiol [RHEA:21976]
  Cofactors: [4Fe-4S] cluster
  Location: Cytoplasm
  Evidence for the pathway: by sequence model
